Pathway: thiamine diphosphate biosynthesis
Organism: Streptococcus pneumoniae (strain JJA)

Class: Cofactor biosynthesis

Member: Probable tRNA sulfurtransferase, gene thiI (SPJ_0823), UniProt C1CDN0, EC 2.8.1.4
  [ThiI sulfur-carrier protein]-S-sulfanyl-L-cysteine + a uridine in tRNA + 2 reduced [2Fe-2S]-[ferredoxin] + ATP + H(+) = [ThiI sulfur-carrier protein]-L-cysteine + a 4-thiouridine in tRNA + 2 oxidized [2Fe-2S]-[ferredoxin] + AMP + diphosphate [RHEA:24176]
  [ThiS sulfur-carrier protein]-C-terminal Gly-Gly-AMP + S-sulfanyl-L-cysteinyl-[cysteine desulfurase] + AH2 = [ThiS sulfur-carrier protein]-C-terminal-Gly-aminoethanethioate + L-cysteinyl-[cysteine desulfurase] + A + AMP + 2 H(+) [RHEA:43340]
  Location: Cytoplasm
  Evidence for the pathway: by sequence model

Sub-pathway: 4-methyl-5-(2-phosphoethyl)-thiazole from 5-(2-hydroxyethyl)-4-methylthiazole
Step 1 of 1: Hydroxyethylthiazole kinase 1, gene thiM1 (SPJ_0657), UniProt C1CD69, EC 2.7.1.50
  5-(2-hydroxyethyl)-4-methylthiazole + ATP = 4-methyl-5-(2-phosphooxyethyl)-thiazole + ADP + H(+) [RHEA:24212]
  Cofactors: Mg(2+)
  Evidence for the pathway: by sequence model
Step 1 of 1: Hydroxyethylthiazole kinase 2, gene thiM2 (SPJ_0664), UniProt C1CD76, EC 2.7.1.50
  5-(2-hydroxyethyl)-4-methylthiazole + ATP = 4-methyl-5-(2-phosphooxyethyl)-thiazole + ADP + H(+) [RHEA:24212]
  Cofactors: Mg(2+)
  Evidence for the pathway: by sequence model
